MNXR102862: Phosphatidylinositol phospholipase C (C18:1,C18:2)

Reaction: 1D-myo-inositol 1-phosphate (MNXM1364687) + Diacylglycerol (homo sapiens, C18:1, C18:2) (MNXM145897) = Phosphatidylinositol (homo sapiens, C18:1, C18:2) (MNXM147263) + H2O (WATER)
Not balanced or not checked.

The same reaction in each source database:
- BiGG PIPLC_18_1_18_2 (Phosphatidylinositol phospholipase C (C18:1,C18:2)): H+ + 1D-myo-Inositol 1-phosphate + Diacylglycerol (homo sapiens, C18:1, C18:2) = H2O H2O + Phosphatidylinositol (homo sapiens, C18:1, C18:2)
